# ArgR regulon

Organism: Paenibacillus sp. JDR-2
Source: RegPrecise 3
Regulator type: Transcription factor
Regulation mode: repressor (activator)
Size: 8 genes in 2 operons
Method: comparative genomics reconstruction; positions are relative to the first gene's start codon

Regulated operons:
Operon Aflv_0223
  Site: CTGTATATTTATTCAA at -51 (score 4.7)
  Aflv_0223 (Pjdr2_2204): Acetyltransferase, GNAT family (EC 2.3.1.-)
Operon argC-argJ-argB-argD-argF-argG-argH
  Site: TTGTATTAATATGAAT at -148 (score 4.8)
  argC (Pjdr2_5743): N-acetyl-gamma-glutamyl-phosphate reductase (EC 1.2.1.38)
  argJ (Pjdr2_5742): Glutamate N-acetyltransferase (EC 2.3.1.35) / N-acetylglutamate synthase (EC 2.3.1.1)
  argB (Pjdr2_5741): Acetylglutamate kinase (EC 2.7.2.8)
  argD (Pjdr2_5740): Acetylornithine aminotransferase (EC 2.6.1.11)
  argF (Pjdr2_5739): Ornithine carbamoyltransferase (EC 2.1.3.3)
  argG (Pjdr2_5738): Argininosuccinate synthase (EC 6.3.4.5)
  argH (Pjdr2_5737): Argininosuccinate lyase (EC 4.3.2.1)

Biological process: Arginine biosynthesis; Arginine degradation
Effector: Arginine
Regulator family: ArgR
Regulator locus tag: Pjdr2_2315
Regulog: ArgR - Bacillales
